# isobutyryl-CoA mutase large subunit
KEGG ortholog K25820
Symbol: icmA
EC: 5.4.99.13

## Functional classification
- KEGG Orthology (KO) > Not Included in Pathway or Brite > Unclassified: metabolism > Enzymes with EC numbers
- Enzymes > 5. Isomerases > 5.4  Intramolecular transferases > 5.4.99  Transferring other groups > 5.4.99.13  isobutyryl-CoA mutase

## Cross-references
- COG: COG1884
- GO: 0047727

## References
- Zerbe-Burkhardt K et al. Cloning, sequencing, expression, and insertional inactivation of the gene for the large subunit of the coenzyme B12-dependent isobutyryl-CoA mutase from Streptomyces cinnamonensis. J Biol Chem 273:6508-17 (1998) PMID:9497386
- Ratnatilleke A et al. Cloning and sequencing of the coenzyme B(12)-binding domain of isobutyryl-CoA mutase from Streptomyces cinnamonensis, reconstitution of mutase activity, and characterization of the recombinant enzyme produced in Escherichia coli. J Biol Chem 274:31679-85 (1999) doi:10.1074/jbc.274.44.31679
